Organism: Escherichia coli K-12 MG1655
General function: chemotaxis

Gene Ontology:
Function: archaeal or bacterial-type flagellum-dependent cell motility; bacterial-type flagellum basal body; bacterial-type flagellum organization; chemotaxis; integral component of membrane; plasma membrane

Protein: Flagellar protein FliO (fliO, b1947, UniProt P22586)